SEED subsystem: CBSS-155864.1.peg.3753

Functional roles, each with the reactions it catalyses.

Glutamate synthase [NADPH] small chain (EC 1.4.1.13)
  NADP + 2 L-Glutamate <=> NADPH + 2-Oxoglutarate + L-Glutamine + H+ (rxn00085)